Convergent signaling pathways where inflammation and metabolic signaling intersect along the CHIEF pathway
Convergence of Hormones, Inflammation, and Energy-Related Factors: A Novel Pathway of Cancer Etiology. Martha L. Slattery, et al. Cancer Prev Res (Phila). ;2(11):922-930. PMC2895421, Fig 2

Text mining of the figure suggests these Homo sapiens genes: IKBKB, SOCS2, SOCS1, TNF, PIK3CA, IL6, IL4, PTEN, TSC2, TSC1, AKT1, MTOR
